Organism: Lactobacillus delbrueckii subsp. bulgaricus (strain ATCC BAA-365 / Lb-18)

Sub-pathway: sn-glycerol 3-phosphate from glycerol
Step 1 of 1: Glycerol kinase, gene glpK (LBUL_1941), UniProt Q047N5, EC 2.7.1.30
  glycerol + ATP = sn-glycerol 3-phosphate + ADP + H(+) [RHEA:21644]
  Regulation: Activated by phosphorylation and inhibited by fructose 1,6-bisphosphate (FBP).
  Function: Key enzyme in the regulation of glycerol uptake and metabolism. Catalyzes the phosphorylation of glycerol to yield sn-glycerol 3-phosphate.
  Evidence for the pathway: by sequence model

Pathway: glycerol degradation via glycerol kinase pathway (polyol metabolism) in Lactobacillus delbrueckii subsp. bulgaricus (strain ATCC BAA-365 / Lb-18).
